SynGO synapse annotation of Ap1b1
GO-CAM causal activity model. Organism: Mus musculus.
Rationale: Mass-spectrometric analyses of striatal synaptic vesicles of TKO versus α/γ-synuclein null mutant and WT mice contained 83 proteins (Table 1 and Fig. S3). Here, AP1B1 was detected in all experimental conditions and differentially expressed.. Experimental description: M&M: "Generation of α-synuclein KO (from original mouse line described (30)), β-synuclein KO (from original mouse line described (49)), γ-synuclein KO (50), and α/γ-synuclein double KO mice on C57Bl6J (Charles River) background was described previously (12, 25)."

Annotated activities:
1. activity of Ap1b1 [cell fractionation, mass spectrometry: PMID 34736896]
   occurs in: synaptic vesicle (part of striatum) [PMID 34736896]

Gene products: Ap1b1